des-acyl avenacin A (cpd31839) in ModelSEED biochemistry

formula C47H76O20, charge 0, mass 961.105; SMILES C[C@]1(CO)[C@@H]2CC[C@]3(C)[C@H](C[C@H]4O[C@]45[C@@H]4C[C@@](C)(C=O)[C@@H](O)C[C@]4(C)[C@@H](O)C[C@]53C)[C@@]2(C)CC[C@@H]1O[C@@H]1OC[C@H](O[C@@H]2O[C@H](CO)[C@@H](O)[C@H](O)[C@H]2O)[C@H](O)[C@H]1O[C@@H]1O[C@H](CO)[C@@H](O)[C@H](O)[C@H]1O; InChIKey WDHZXDLRQGPOGR-WGJSNZCWSA-N

MetaCyc CPD-16623

Formed in:
- UDP-glucose + monodeglucosyl des-acyl avenacin A <=> UDP + H+ + des-acyl avenacin A (rxn45699)
- 12,13beta-epoxy-16beta-hydroxy-beta-amyrin => des-acyl avenacin A (rxn46558)
Consumed in:
- 1-O-beta-D-Glucopyranosyl anthranilate + des-acyl avenacin A <=> D-Glucose + des-methyl avenacin A-1 (rxn43854)
- benzenecarboxylic acid beta-D-glucose ester + des-acyl avenacin A <=> D-Glucose + avenacin A-2 (rxn46595)
- des-acyl avenacin A + N-methylanthraniloyl-beta-D-glucopyranose <=> D-Glucose + Avenacin A-1 (rxn46787)